Published model iRS1563: mannitol degradation II
Organism: Zea mays
1 reaction and 1 gene.
The model file names no subsystems; reactions are grouped by the subsystem or pathway that their identifiers have in BiGG, VMH, KEGG or MetaCyc, so a group may be only a fragment of its pathway.

1. mannitol:NAD+ 1-oxidoreductase
   NAD+ + Mannitol ⇌ NADH + H+ + D-Mannose  (cytoplasm)
   Genes: LOC100193695